Organism: Homo sapiens
Source: DIANA-TarBase

Experimentally supported targets (32):
ARL6IP4, BICD2, BLMH, BNIP1, BTG1, CAPN15, CDK10, CTNNB1, DHX15, DUSP1, HSP90AB1, IQGAP1, LAPTM5, MICAL3, NAT1, NFKBIZ, NXF1, PRKD3, RAB40C, RAPGEF1, RBM4, RC3H2, RHOH, SEC23IP, SERTAD2,
SLCO5A1, TXNL1, VAC14, WDFY3, WDR41, XRCC5, ZNF292

microRNA: hsa-miR-151b
